Reaction: H2O + des-Arg9-bradykinin <-> L-Phenylalanine + Arg-Pro-Pro-Gly-Phe-Ser-Pro (SABIO-RK)
MetaNetX Reaction: MNXR131937

Homo sapiens: angiotensin-converting enzyme 2 (EC 3.4.17.23), ACE2 (Q9BYF1). Source: Hydrolysis of biological peptides by human angiotensin-converting enzyme-related carboxypeptidase (PMID 11815627).
  - H2O + des-Arg9-bradykinin => L-Phenylalanine + Arg-Pro-Pro-Gly-Phe-Ser-Pro; rate law Michaelis-Menten; recombinant; pH 6.5, 22 °C; kcat/Km(des-Arg9-bradykinin) 2.2e+05 M^-1 s^-1, concentration(unknown compound) 2.5e-11 to 7e-10 M, kcat 62 ± 2 s^-1, Km(des-Arg9-bradykinin) 0.00029 ± 7e-07 M, concentration(des-Arg9-bradykinin) 8e-07 to 0.002 M